Pathway figure: Proposed mechanisms highlighting the anticancer effects of selected dietary phytochemicals
Paper: Roles of Wnt/β-Catenin Signaling in Osteoporosis, Disease Pathogenesis, and Natural Compound Intervention. Li Cao, et al. Biomol Ther (Seoul). 2026 Jan 1;34(1). PMC12782859, F6
Candidate Homo sapiens genes, from OCR of the figure and alias matching: PTEN, MTOR, CDK2, MYC, MCI2

Caption: Proposed mechanisms highlighting the anticancer effects of selected dietary phytochemicals. (A) Modulation of the PI3K/Akt/mTOR signaling cascade, (B) Regulation of the Ras–Raf–MEK–ERK pathway, and (C) Inhibition of the JAK/STAT3 signaling axis. Akt, protein kinase B; CDK, cyclin-dependent kinase; EGCG, epigallocatechin gallate; ERK, extracellular signal-regulated kinase; JAK, Janus kinase; MEK, mitogen-activated protein kinase kinase; mTOR, mammalian target of rapamycin; PI3K, phosphatidylinositol 3-kinase; PTEN, phosphatase and tensin homolog; Raf, rapidly accelerated fibrosarcoma; Ras, rat sarcoma; STAT3, signal transducer and activator of transcription
